Vitamin K 1
Mus musculus, Comparative Toxicogenomics Database, MeSH D010837

Vitamin K 1 results in increased carboxylation of protein:
- Bglap (PMID 31173816)

Interactions in context:
- Warfarin inhibits the reaction [Vitamin K 1 results in increased carboxylation of BGLAP protein] (PMID 31173816)
- [Warfarin co-treated with Vitamin K 1] results in increased cleavage of CASP3 protein (PMID 23990204)
- [Warfarin co-treated with Vitamin K 1] results in decreased activity of MGP protein (PMID 23990204)
- [Warfarin co-treated with Vitamin K 1] results in decreased carboxylation of MGP protein (PMID 23990204)
- [[Warfarin co-treated with Vitamin K 1] results in decreased carboxylation of MGP protein] which results in decreased activity of MGP protein (PMID 23990204)
- [Warfarin co-treated with Vitamin K 1] results in decreased expression of MGP mRNA (PMID 23990204)
- [Warfarin co-treated with Vitamin K 1] results in increased expression of SPP1 mRNA (PMID 23990204)
- [Warfarin co-treated with Vitamin K 1] results in decreased expression of TAGLN mRNA (PMID 23990204)

Effects on cell and tissue processes:
- Vitamin K 1 results in increased alkaline phosphatase activity, in Skull, Cell Line (PMID 31173816)
- Vitamin K 1 results in increased bone mineralization, in Skull, Cell Line (PMID 31173816)
- Warfarin inhibits the reaction [Vitamin K 1 results in increased bone mineralization], in Skull, Cell Line (PMID 31173816)
- Vitamin K 2 inhibits the reaction [[Warfarin co-treated with Vitamin K 1] results in decreased cell population proliferation], in Blood Vessels, Muscle Cells (PMID 23990204)
- [Warfarin co-treated with Vitamin K 1] results in decreased cell population proliferation, in Blood Vessels, Muscle Cells (PMID 23990204)
- Vitamin K 1 results in increased cellular metabolic process, in Skull, Cell Line (PMID 31173816)
